# C1x-C2y:*-C5a:C1x+C5x-C1x+C2y; C5x-C2y:O5x+*-*+N1a:C1x+C1x-C1x+C2y
KEGG reaction class RC01417 (atom-type changes at the reaction centre, the different atoms and the matched atoms)

## Substrate-product pairs
- 2-Amino-5-oxocyclohex-1-enecarbonyl-CoA / 1,4-Cyclohexanedione

## Reactions
- 2-Amino-5-oxocyclohex-1-enecarbonyl-CoA + 2 H2O <=> 1,4-Cyclohexanedione + Ammonia + CO2 + CoA (R05546)

## Pathways
- Aminobenzoate degradation (rn00627)
- Microbial metabolism in diverse environments (rn01120)
